MICU1 (Homo sapiens): relations recorded in Comparative Toxicogenomics Database
Gene-to-gene relations here were derived automatically, often by joining two papers through a shared chemical. They need not mean that one gene acts on the other.

MICU1 has its state changed by AQP7 [PMID 11972053, 32406909]; AQP9 [PMID 11972053, 19341753, 32406909]; AS3MT [PMID 28537708, 32406909]; CTSL [PMID 23968587, 32406909]; GSTO1 [PMID 16930657, 32406909]; PNP [PMID 12928150, 19248796, 32406909]; SLCO1B1 [PMID 16479312, 32406909].
MICU1 is affected by 2,3,7,8-tetrachlorodibenzodioxine [PMID 23152189]; Aflatoxin B2 alpha [PMID 30157460]; Lactic Acid [PMID 30851411]; acrolein [PMID 32699268]; aflatoxin B1 [PMID 19770486, 22100608, 30157460]; all-trans-retinoic acid [PMID 33167477]; alpha-pinene [PMID 32699268]; arsenite(3-) [PMID 32406909]; benzo[a]pyrene [PMID 20064835, 21632981, 22316170, 26238291, 30157460]; benzo[e]pyrene [PMID 30157460]; bisphenol A [PMID 25181051, 29275510]; bisphenol F [PMID 34186270]; cadmium dichloride [PMID 21457566]; cisplatin [PMID 19561079]; doxorubicin [PMID 29803840]; ivermectin [PMID 32959892]; ketoconazole [PMID 36621641]; methapyrilene [PMID 30157460]; ozone [PMID 32699268]; silicon dioxide [PMID 25895662]; sodium arsenite [PMID 29319823]; uranium atom [PMID 15672453]; valproic acid [PMID 19101580, 21427059, 25979313, 28001369]; volatile organic compound [PMID 32699268].
MICU1 is in a complex with G3BP1.